Relations of Homo sapiens CXXC5 in Comparative Toxicogenomics Database, through Pathway Commons
Gene-to-gene relations here were derived automatically, often by joining two papers through a shared chemical. They need not mean that one gene acts on the other.

CXXC5 has its expression controlled by INS [PMID 28628672]; NOG [PMID 27188386]; TGFB1 [PMID 30165855].
CXXC5 is affected by (-)-epigallocatechin 3-gallate [PMID 22079256]; 17beta-estradiol [PMID 22574217, 30165855]; 2-methylcholine [PMID 21179406]; 3-isobutyl-1-methyl-7H-xanthine [PMID 28628672]; Arsenic [PMID 21291286]; Arsenic Trioxide [PMID 15894607]; CGP 52608 [PMID 28238834]; Enterolactone [PMID 19167446]; Lactic Acid [PMID 30851411]; N(alpha)-methyl-L-tryptophan [PMID 31054353]; aflatoxin B1 [PMID 27153756]; all-trans-retinoic acid [PMID 15894607, 33167477]; aristolochic acid A [PMID 33212167]; benzo[a]pyrene [PMID 27901495]; benzo[a]pyrene diol epoxide I [PMID 19150397]; bisphenol A [PMID 28628672, 29275510, 32145629]; chromium(6+) [PMID 30690063]; cisplatin [PMID 27392435]; copper(II) sulfate [PMID 19549813]; coumestrol [PMID 19167446]; cyclosporin A [PMID 27989131]; dexamethasone [PMID 28628672]; disodium selenite [PMID 18175754]; dorsomorphin [PMID 27188386]; entinostat [PMID 26272509, 27188386].
CXXC5 is affected by gallic acid [PMID 34408198]; hydrogen peroxide [PMID 21179406]; indometacin [PMID 28628672]; isobutanol [PMID 29432896]; leflunomide [PMID 28988120]; menadione [PMID 20044591]; methylmercury chloride [PMID 23179753, 26272509]; panobinostat [PMID 26272509, 27188386]; paracetamol [PMID 21420995, 33387578]; perfluorohexanesulfonic acid [PMID 25812627, 37995155]; perfluorononanoic acid [PMID 25812627]; perfluorooctane-1-sulfonic acid [PMID 25812627]; perfluorooctanoic acid [PMID 19162173, 25812627]; phenobarbital [PMID 19159669, 23091169]; phenylmercury acetate [PMID 26272509, 27188386]; potassium chromate [PMID 22079256, 22714537]; silicon dioxide [PMID 25895662]; temozolomide [PMID 31758290]; tert-butyl hydroperoxide [PMID 29432895]; trichostatin A [PMID 24935251, 26272509, 27188386]; valproic acid [PMID 23179753, 25979313, 26272509, 27188386, 29154799]; vorinostat [PMID 26272509, 27188386].
CXXC5 is in a complex with RORA.